# Foscarbidopa hydarate (JAN)
KEGG drug D11879

[Properties]
  Formula: C10H15N2O7P. 3H2O
  Exact mass: 360.0934
  Mol weight: 360.25

[Efficacy]
  Antiparkinsonian

[Class]
  Neuropsychiatric agent
  DG01967  Antiparkinson agent

[Classification]
  Drug groups > Neuropsychiatric agent > DG01967  Antiparkinson agent > DG03153  Foscarbidopa

[Comment]
  Chemical structure group: DG03153
  Product (mixture): D12494<JP/US>
